Possible Homo sapiens genes, matched automatically to the figure's text: EGF, HGF, GAS6, EGFR, IGF1R, AXL, PTEN, STAT3, MTOR
Possible Mus musculus genes, matched automatically to the figure's text: Egf, Hgf, Gas6, Egfr, Igf1r, Axl, ras, Pten, Stat3, Mtor

Caption: The molecular mechanisms for acquired resistance. The mechanisms include target gene modification, alternative parallel pathway activation, downstream pathway activation, and histological/phenotypic transformation. Both the amplification and mutations of receptor tyrosine kinases (RTKs) can induce downstream survival signaling pathways. Moreover, the direct overexpression and/or mutations of components of downstream pathways can also contribute to acquired resistance by assisting tumor cell survival. These mechanisms provide potential targets for combination strategies for treatment in cases of acquired resistance.
Paper: Current Strategies for Treating NSCLC: From Biological Mechanisms to Clinical Treatment. Junnan Li, et al. Cancers (Basel). 2020 Jun;12(6):1587. PMC7352656, F1
Pathway figure: Molecular mechanisms for acquired resistance
